Intracellular trafficking of CFTR
Rattus norvegicus pathway, WikiPathways WP1486
Classified as: protein transport pathway

This pathway describes the mechanism of endo- and exocytosis of CFTR channel, based on the article: "New insights into cystic fibrosis: molecular switches that regulate CFTR" by Guggino et al. 2006.
On the left side (in red) the endocytic mechanism is shown. Respectively in green on the right sight the exocytic mechanism. 
We integrated the functions of PDZ proteins, SNAREs and Rho GTPases.

Steps of the pathway (the order is not curated; it follows the arrows of the diagram):
1. Cftr leads to (Slc9a3r1 (Nherf1), Ezrin)
2. Cftr leads to Vesikel (Cftr)
3. Vesikel (Cftr) leads to early endosom (Cftr)
4. early endosom (Cftr) leads to late endosom (Cftr)
5. early endosom (Cftr) leads to Cftr
6. Cftr leads to Cftr
7. Cftr leads to Lysosom (Cftr)
8. recycling endosom (Ezrin, Cftr, Slc9a3r1 (Nherf1), Rab11a, Myo6) leads to Cftr
9. TGN leads to vesikel; GTP (Cftr, Cal (Fblim1), Tc10)
10. TGN leads to vesikel (Cftr)

Also drawn, without a connecting line: (Slc9a3r1 (Nherf1), Ezrin); Cl -; Cftr; Slc9a3r1 (Nherf1); Ezrin; Myosin-VI (Myo6); Rab5a; Rab7 (Rab7a); Rab11a; Cal (Fblim1); SYN6; Rab9 (Rab9a)

Gene products (10): Cftr, Nherf1, Ezr, Rab9a, Fblim1, Rab7a, Rab5a, Rab11a, Myo6, Tc10

Small molecules: Cl -

Diagram labels: Recycling Pathway; Endocytic Pathway; Plasmamembran (apical); Actin; sabiliesing complex desolves; budding of
Literature for components:
- Rab11a: PMID 15731001, 12839834, 15075371
- Ezrin: PMID 12167629
- SYN6: PMID 20130090
- Tc10: PMID 11384996
References:
- Wennerberg K et al. (2005) The Ras superfamily at a glance. J Cell Sci. PMID 15731001
- Charest A et al. (2001) Association of a novel PDZ domain-containing peripheral Golgi protein with the Q-SNARE (Q-soluble N-ethylmaleimide-sensitive fusion protein (NSF) attachment protein receptor) protein syntaxin 6. J Biol Chem. PMID 11384996
- Swiatecka-Urban A et al. (2002) PDZ domain interaction controls the endocytic recycling of the cystic fibrosis transmembrane conductance regulator. J Biol Chem. PMID 12167629
- Picciano JA et al. (2003) Rme-1 regulates the recycling of the cystic fibrosis transmembrane conductance regulator. Am J Physiol Cell Physiol. PMID 12839834
- Cheng J et al. (2010) Syntaxin 6 and CAL mediate the degradation of the cystic fibrosis transmembrane conductance regulator. Mol Biol Cell. PMID 20130090
- Gentzsch M et al. (2004) Endocytic trafficking routes of wild type and DeltaF508 cystic fibrosis transmembrane conductance regulator. Mol Biol Cell. PMID 15075371